MNXR166085: [low-density-lipoprotein receptor] kinase

Reaction: L-seryl-[low-density-lipoprotein receptor] (MNXM1091169) + ATP (MNXM3) = O-phospho-L-seryl-[low-density-lipoprotein receptor] (MNXM1091170) + ADP (MNXM40333)
Not balanced or not checked.
Compounds:
- L-seryl-[low-density-lipoprotein receptor] (MNXM1091169; rheaG:15831)
- ATP (MNXM3; chebi:30616), C10H12N5O13P3, charge -4, SMILES NC1=NC=NC2=C1N=CN2[C@@H]1O[C@H](COP(=O)([O-])OP(=O)([O-])OP(=O)([O-])[O-])[C@@H](O)[C@H]1O
- O-phospho-L-seryl-[low-density-lipoprotein receptor] (MNXM1091170; rheaG:15832)
- ADP (MNXM40333; chebi:456216), C10H12N5O10P2, charge -3, SMILES NC1=NC=NC2=C1N=CN2[C@@H]1O[C@H](COP(=O)([O-])OP(=O)([O-])[O-])[C@@H](O)[C@H]1O
EC numbers: 2.7.11.29 ([low-density-lipoprotein receptor] kinase)

The same reaction in each source database:
- Rhea 20329: L-seryl-[low-density-lipoprotein receptor] + ATP = O-phospho-L-seryl-[low-density-lipoprotein receptor] + ADP + H(+)
